Triazolidinonethione
KEGG compound C10975
Also called: 4-Bromophenyl-1,2-tetramethylene-1,2,4-triazolidin-3-one-5-thione

[Properties]
* Formula: C12H12BrN3OS
* Exact mass: 324.9884
* Mol weight: 326.2122

[Cross-references]
* PubChem: 13158
* ChEBI: 9677
* NIKKAJI: J571.153C
